Category: Interferon receptor family
Organism: Homo sapiens
Source: scConnect, family

Members (4):
IFNAR1, IFNAR2, IFNGR1, IFNGR2